Caption: The human heme biosynthetic pathway in hepatocytes (left) and erythroid cells (right). The eight enzymatic steps, their porphyrin precursor and porphyrin substrates, and metabolic products are shown. Note that the first enzyme in the pathway in hepatocytes, ALAS1 is regulated by negative feedback, repression by the concentration of the end product heme in the free heme pool. In contrast, the erythroid-specific ALAS2 enzyme is responsible for synthesis of 5’Aminolevulinic acid (ALA) in the erythron and its expression is under control of erythroid regulatory elements. The subsequent enzymatic steps in the pathway are similar, some of the enzymes having unique housekeeping and erythroid specific promoters. Modified from Anderson et al.: Disorders of heme biosynthesis: X-Linked sideroblastic anemia and the Porphyrias. Online Metabolic and Molecular Bases of Inherited Diseases (https://ommbid.mhmedical.com).
Paper: Recent Advances on Porphyria Genetics: Inheritance, Penetrance & Molecular Heterogeneity, Including New Modifying/Causative Genes. Makiko Yasuda, et al. Mol Genet Metab. ;128(3):320-331. PMC6542720, Fig 1
Pathway figure: Human heme biosynthetic pathway in hepatocytes (left) and erythroid cells (right)
